Relations of Homo sapiens FTO in PhosphoSitePlus, through Pathway Commons

FTO has its phosphorylation controlled by CSNK2A1 [PMID 32268083].